Phospholipid metabolism in Brucella ovis (strain ATCC 25840 / 63/290 / NCTC 10512)

Class: Lipid metabolism

Member: Phosphate acyltransferase, gene plsX (BOV_0768), UniProt A5VPV7, EC 2.3.1.274
  a fatty acyl-[ACP] + phosphate = an acyl phosphate + holo-[ACP] [RHEA:42292]
  Location: Cytoplasm
  Evidence for the pathway: by sequence model
Member: Glycerol-3-phosphate acyltransferase, gene plsY (BOV_A0566), UniProt A5VUT3, EC 2.3.1.275
  an acyl phosphate + sn-glycerol 3-phosphate = a 1-acyl-sn-glycero-3-phosphate + phosphate [RHEA:34075]
  Location: Cell inner membrane; Multi-pass membrane protein
  Function: Catalyzes the transfer of an acyl group from acyl-phosphate (acyl-PO(4)) to glycerol-3-phosphate (G3P) to form lysophosphatidic acid (LPA). This enzyme utilizes acyl-phosphate as fatty acyl donor, but not acyl-CoA or acyl-ACP.
  Evidence for the pathway: by sequence model
